EC 1.3.1.5: cucurbitacin DELTA23-reductase (BRENDA)
Reaction: 23,24-dihydrocucurbitacin B + NAD(P)+ = cucurbitacin B + NAD(P)H + H+
Class: Oxidoreductases > Acting on the CH-CH group of donors > With NAD+ or NADP+ as acceptor

Protein in Cucurbita maxima: var. Green Hubbard [Schabort 1968a, Schabort 1968b, Dirr 1986, Schabort 1968c]
Reaction and mechanism in Cucurbita maxima: 23,24-dihydrocucurbitacin B + NAD(P)+ = cucurbitacin B + NAD(P)H + H+ (plant terpenoid) [Schabort 1968a, Schabort 1968b, Dirr 1986, Schabort 1968c]
Substrates and products in Cucurbita maxima: cucurbitacin B + NAD(P)H + H+ => 23,24-dihydrocucurbitacin B + NAD(P)+ [Schabort 1968a]; cucurbitacin A + NAD(P)H -> 23,24-dihydrocucurbitacin A + NAD(P)+ (very low activity) [Schabort 1968b, Schabort 1968c]; cucurbitacin B + NAD(P)H + H+ => 23,24-dihydrocucurbitacin B + NAD(P)+ (NADPH better electron donor than NADH, reduction is fairly irreversible, approx. 75% of activity with cucurbitacin E beta-D-glucoside) [Schabort 1968b, Schabort 1968c]; cucurbitacin B + NADH + H+ <=> 23,24-dihydrocucurbitacin B + NAD+ [Schabort 1968b]; cucurbitacin C + NAD(P)H -> 23,24-dihydrocucurbitacin C + NAD(P)+ (very low activity) [Schabort 1968b, Schabort 1968c]; cucurbitacin D + NAD(P)H -> 23,24-dihydrocucurbitacin D + NAD(P)+ (low activity) [Schabort 1968b, Schabort 1968c]; cucurbitacin E + NAD(P)H -> 23,24-dihydrocucurbitacin E + NAD(P)+ (low activity) [Schabort 1968b, Schabort 1968c]; cucurbitacin E beta-D-glucoside + NAD(P)H -> 23,24-dihydrocucurbitacin E beta-D-glucoside + NAD(P)+ (best substrate) [Schabort 1968b, Schabort 1968c]; cucurbitacin F + NAD(P)H -> 23,24-dihydrocucurbitacin F + NAD(P)+ (very low activity) [Schabort 1968b, Schabort 1968c]
Cofactors in Cucurbita maxima: NAD(P)+ [Schabort 1968a, Schabort 1968b, Dirr 1986, Schabort 1968c]
KM in Cucurbita maxima: 0.0604 mM for NADH [Schabort 1968b]
Specific activity in Cucurbita maxima: 5812 µmol/min/mg [Schabort 1968a]
Source tissue in Cucurbita maxima: fruit [Schabort 1968a, Dirr 1986]
Subunits in Cucurbita maxima: dimer (2 * 15000, SDS-PAGE) [Dirr 1986]
Molecular weight in Cucurbita maxima: 15000 Da (2 * 15000, SDS-PAGE) [Dirr 1986]; 32000 Da (gel filtration) [Dirr 1986]
pH optimum in Cucurbita maxima: 6.65 (crude enzyme preparation in presence of Zn2+ has a wider pH optimum range than purified enzyme in presence of Mn2+) [Schabort 1968a]
pH range in Cucurbita maxima: 5-8 (pH 5.0: about 25% of activity at maximum, pH 8.0: about 80% of activity at maximum of crude enzyme preparation in presence of Zn2+, about 10% of activity at maximum of purified enzyme in presence of Mn2+) [Schabort 1968a]
Temperature optimum in Cucurbita maxima: 25 °C (assay at) [Schabort 1968a]
Thermal stability in Cucurbita maxima: 50 °C (5 min, no loss of activity, 10 min, 30% loss of activity) [Schabort 1968a]
Storage in Cucurbita maxima: 0-4°C, maleic acid-NaOH buffer, pH 6.6, 100 mM NaCl, 5 weeks [Schabort 1968a]

References:
[Schabort 1968a] Schabort, J.C.; Potgieter, D.J.J.; De Villiers, V. Cucurbitacin B DELTA23-reductase from Cucurbita maxima. I. Assay methods, isolation and purification (1968), Biochim. Biophys. Acta, 151, 33-46.
[Schabort 1968b] Schabort, J.C.; Potgieter, D.J.J. Cucurbitacin B DELTA23-reductase from Cucurbita maxima. II. Cofactor requirements, enzyme kinetics, substrate specificity and other characteristics (1968), Biochim. Biophys. Acta, 151, 47-53.
[Dirr 1986] Dirr, H.W.; Schabort, J.C.; Weitz, C. Cucurbitacin DELTA23-reductase from the fruit of Cucurbita maxima var. Green Hubbard. Physicochemical and fluorescence properties and enzyme-ligand interactions (1986), Biochem. J., 233, 649-653.
[Schabort 1968c] Schabort, J.C.; Teijema, H.J. The role of cucurbitacin DELTA23-reductase in the breakdown pathway of toxic bitter principles in Cucurbita maxima (1968), Phytochemistry, 7, 2107-2110.